# ESCRT-III
Type: complex
Organism: Homo sapiens
Identifier: SIGNOR-C379
Members: CHMP2A, CHMP1B, CHMP7, CHMP4C, CHMP6, CHMP4A, CHMP4B, CHMP1A, CHMP5, CHMP2B, CHMP3

Curated causal relations that act on it:
- ESCRT-II complex (complex: VPS25, VPS36, SNF8) up-regulates the quantity of ESCRT-III (complex) by binding.
  Evidence (PMID 22361144; Homo sapiens): While cargo is collected, ESCRT-I together with ESCRT-II could initiate the budding process of the endosomal membrane. At the same time, both arms of ESCRT-II (Vps25/Eap20) could already interact with one copy of the first ESCRT-III subunit, Vps20/CHMP6 (charged multi-vesicular body protein 6), and convert it into an active nucleator for ESCRT-III assembly on endosomes.In contrast to the early ESCRT complexes (ESCRT-0, -I and -II), which form stable protein complexes in the cytoplasm, the ESCRT-III complex only transiently assembles on endosomes.
- CHMP1A (Charged multivesicular body protein 1a) is a component of ESCRT-III (complex).
  Evidence (PMID 26775243; in vitro): The ESCRT machinery drives a diverse collection of membrane remodeling events, including multivesicular body biogenesis, release of enveloped retroviruses and both reformation of the nuclear envelope and cytokinetic abscission during mitotic exit. ESCRT-III subunits (CHMPs, for Charged Multivesicular Body Proteins [32], or Chromatin Modifying Proteins [33]) transition between soluble and polymerising states, and assemble in a defined order to form a membrane-remodeling filament that brings about membrane fission.
- CHMP1B (Charged multivesicular body protein 1b) is a component of ESCRT-III (complex).
  Evidence (PMID 26775243; in vitro): The ESCRT machinery drives a diverse collection of membrane remodeling events, including multivesicular body biogenesis, release of enveloped retroviruses and both reformation of the nuclear envelope and cytokinetic abscission during mitotic exit. ESCRT-III subunits (CHMPs, for Charged Multivesicular Body Proteins [32], or Chromatin Modifying Proteins [33]) transition between soluble and polymerising states, and assemble in a defined order to form a membrane-remodeling filament that brings about membrane fission.
- CHMP2A (Charged multivesicular body protein 2a) is a component of ESCRT-III (complex).
  Evidence (PMID 26775243; in vitro): The ESCRT machinery drives a diverse collection of membrane remodeling events, including multivesicular body biogenesis, release of enveloped retroviruses and both reformation of the nuclear envelope and cytokinetic abscission during mitotic exit. ESCRT-III subunits (CHMPs, for Charged Multivesicular Body Proteins [32], or Chromatin Modifying Proteins [33]) transition between soluble and polymerising states, and assemble in a defined order to form a membrane-remodeling filament that brings about membrane fission.
- CHMP2B (Charged multivesicular body protein 2b) is a component of ESCRT-III (complex).
  Evidence (PMID 26775243; in vitro): The ESCRT machinery drives a diverse collection of membrane remodeling events, including multivesicular body biogenesis, release of enveloped retroviruses and both reformation of the nuclear envelope and cytokinetic abscission during mitotic exit. ESCRT-III subunits (CHMPs, for Charged Multivesicular Body Proteins [32], or Chromatin Modifying Proteins [33]) transition between soluble and polymerising states, and assemble in a defined order to form a membrane-remodeling filament that brings about membrane fission.
- CHMP3 (Charged multivesicular body protein 3) is a component of ESCRT-III (complex).
  Evidence (PMID 26775243; in vitro): The ESCRT machinery drives a diverse collection of membrane remodeling events, including multivesicular body biogenesis, release of enveloped retroviruses and both reformation of the nuclear envelope and cytokinetic abscission during mitotic exit. ESCRT-III subunits (CHMPs, for Charged Multivesicular Body Proteins [32], or Chromatin Modifying Proteins [33]) transition between soluble and polymerising states, and assemble in a defined order to form a membrane-remodeling filament that brings about membrane fission.
- CHMP4A (Charged multivesicular body protein 4a) is a component of ESCRT-III (complex).
  Evidence (PMID 26775243; in vitro): The ESCRT machinery drives a diverse collection of membrane remodeling events, including multivesicular body biogenesis, release of enveloped retroviruses and both reformation of the nuclear envelope and cytokinetic abscission during mitotic exit. ESCRT-III subunits (CHMPs, for Charged Multivesicular Body Proteins [32], or Chromatin Modifying Proteins [33]) transition between soluble and polymerising states, and assemble in a defined order to form a membrane-remodeling filament that brings about membrane fission.
- CHMP4B (Charged multivesicular body protein 4b) is a component of ESCRT-III (complex).
  Evidence (PMID 26775243; in vitro): The ESCRT machinery drives a diverse collection of membrane remodeling events, including multivesicular body biogenesis, release of enveloped retroviruses and both reformation of the nuclear envelope and cytokinetic abscission during mitotic exit. ESCRT-III subunits (CHMPs, for Charged Multivesicular Body Proteins [32], or Chromatin Modifying Proteins [33]) transition between soluble and polymerising states, and assemble in a defined order to form a membrane-remodeling filament that brings about membrane fission.
- CHMP4C (Charged multivesicular body protein 4c) is a component of ESCRT-III (complex).
  Evidence (PMID 26775243; in vitro): The ESCRT machinery drives a diverse collection of membrane remodeling events, including multivesicular body biogenesis, release of enveloped retroviruses and both reformation of the nuclear envelope and cytokinetic abscission during mitotic exit. ESCRT-III subunits (CHMPs, for Charged Multivesicular Body Proteins [32], or Chromatin Modifying Proteins [33]) transition between soluble and polymerising states, and assemble in a defined order to form a membrane-remodeling filament that brings about membrane fission.
- CHMP5 (Charged multivesicular body protein 5) is a component of ESCRT-III (complex).
  Evidence (PMID 26775243; in vitro): The ESCRT machinery drives a diverse collection of membrane remodeling events, including multivesicular body biogenesis, release of enveloped retroviruses and both reformation of the nuclear envelope and cytokinetic abscission during mitotic exit. ESCRT-III subunits (CHMPs, for Charged Multivesicular Body Proteins [32], or Chromatin Modifying Proteins [33]) transition between soluble and polymerising states, and assemble in a defined order to form a membrane-remodeling filament that brings about membrane fission.
- CHMP6 (Charged multivesicular body protein 6) is a component of ESCRT-III (complex).
  Evidence (PMID 26775243; in vitro): The ESCRT machinery drives a diverse collection of membrane remodeling events, including multivesicular body biogenesis, release of enveloped retroviruses and both reformation of the nuclear envelope and cytokinetic abscission during mitotic exit. ESCRT-III subunits (CHMPs, for Charged Multivesicular Body Proteins [32], or Chromatin Modifying Proteins [33]) transition between soluble and polymerising states, and assemble in a defined order to form a membrane-remodeling filament that brings about membrane fission.
- CHMP7 (Charged multivesicular body protein 7) is a component of ESCRT-III (complex).
  Evidence (PMID 26775243; in vitro): The ESCRT machinery drives a diverse collection of membrane remodeling events, including multivesicular body biogenesis, release of enveloped retroviruses and both reformation of the nuclear envelope and cytokinetic abscission during mitotic exit. ESCRT-III subunits (CHMPs, for Charged Multivesicular Body Proteins [32], or Chromatin Modifying Proteins [33]) transition between soluble and polymerising states, and assemble in a defined order to form a membrane-remodeling filament that brings about membrane fission.